OptFlux repository model iCyp752: superpathway of fatty acid biosynthesis II (plant)
Organism: an organism that the file does not name
1 reaction and 12 genes.
The model file names no subsystems; reactions are grouped by the subsystem or pathway that their identifiers have in BiGG, VMH, KEGG or MetaCyc, so a group may be only a fragment of its pathway.

1. fatty-acid--CoA ligase (dodecanoate), peroxisomal, EC 6.2.1.3
   H+ + ATP + CoA + ddca => PPi + AMP + Lauroyl-CoA  (cytosol)
   Genes: PCC8801_0332 or PCC8801_1839 or PCC8801_2136 or PCC8801_3024 or PCC8801_3027 or PCC8801_3029 or PCC8801_3031 or PCC8801_3683 or PCC8801_3685 or PCC8801_3686 or PCC8801_3687 or PCC8801_4037

Genes: PCC8801_0332, PCC8801_1839, PCC8801_2136, PCC8801_3024, PCC8801_3027, PCC8801_3029, PCC8801_3031, PCC8801_3683, PCC8801_3685, PCC8801_3686, PCC8801_3687, PCC8801_4037